Organism: Mus musculus
Source: MouseCyc (gene list; steps from MetaCyc)

Steps:
1. AMP + H2O => adenosine + phosphate (EC 3.1.3.5; location: periplasm (sensu Gram-negative Bacteria), cytosol)
2. adenosine + H2O + H+ => inosine + ammonium (EC 3.5.4.4)
3. inosine + phosphate <=> hypoxanthine + α-D-ribose-1-phosphate (EC 2.4.2.1)
4. hypoxanthine + NAD+ + H2O => xanthine + NADH + H+ (EC 1.17.1.4)
5. xanthine + NAD+ + H2O <=> urate + NADH + H+ (EC 1.17.1.4)

Genes (19): Pnp, Pnp2, Ada, Adad1, Adarb1, Adad2, Xdh, Nt5c3b, Nt5dc3, Nt5dc1, Nt5c1a, Nt5m, Nt5c, Entpd3, Nt5c2, Nt5dc2, Nt5c1b, Nt5e, Nt5c3

This is the pathway adenosine nucleotides degradation II

Identifier: SALVADEHYPOX-PWY
Synonyms: purine ribonucleotide/ribonucleoside metabolism
Pathway class: Adenosine Nucleotide Degradation
Part of: purine nucleotides degradation II (aerobic)
Expected taxonomic range: Archaea; Eukaryota; Bacteria
Key reactions: adenosine deaminase
References: PMID 15812856, 7551735, 10986234

Summary (from the reference record of this pathway):
General Background

The distinction between nucleoside degradation and salvage is not always straight forward. A general rule is that degradation pathways start with the nucleotide forms and convert them to simpler forms, eventually leading to complete mineralization, while salvage pathways start with either the nucleoside or the free base form, and convert those to the nucleotide forms.

Nucleotide recycling is achieved by a combination of both types - a nucleotide is partially degraded via a degradation pathway, but the products are shuttled into a salvage pathway rather then towrds complete mineralization.

About This Pathway

This pathway shares several steps with the pathway adenine and adenosine salvage III. However, the salvage pathway starts with the free base adenine (which is often transported into the organism) and ends with the nucleotide IMP, leading to biosynthesis of nucleotides, while this degradation pathway starts with the nucleotide form (AMP) and ends with urate, which in most organisms is degraded further, providing the organism with carbon, nitrogen and energy.

A key enzyme in this pathway is adenosine deaminase, which converts adenosine to inosine. This has been shown to be the main form of adenosine degradation by the fungi Aspergillus terricola [PMID 7551735] and Penicillium palitans [PMID 15812856].

Xanthine degradation to allantoin has been observed in Escherichia coli, but this degradation does not progress past allantoin or allantoate and this catabolism does not suffice as a source of nitrogen under aerobic growth conditions [PMID 10986234].
